MNXR158959: Uptake of ibuprofen-R into hepatocytes

Reaction: Ibuprofen-R (MNXM1093221) [side 1] + urate (MNXM1105965) [side 2] = Ibuprofen-R (MNXM1093221) [side 2] + urate (MNXM1105965) [side 1]
Mass and charge balanced. Transport between compartments.

The same reaction in each source database:
- BiGG IBUP_Rtdhep (Uptake of ibuprofen-R into hepatocytes): Urate C5H4N4O3 [extracellular] + Ibuprofen-R [cytosol] = Urate C5H4N4O3 [cytosol] + Ibuprofen-R [extracellular]
